HNRNPK (heterogeneous nuclear ribonucleoprotein K)
Signalling relations curated in SPIKE. Organism: Homo sapiens.

Member of: capped, methylated pre-mRNP:CBC complex (complex); Spliceosomal E Complex (complex); Spliceosomal active C complex with lariat containi (complex)
Upstream: ATM regulates (effect not stated) HNRNPK by phosphorylation. Shelly
Upstream: E2F1 inhibits (-) HNRNPK by transcription regulation [Li 2006, PMID 17001603] [Liontos 2009, PMID 19541929]
Upstream: ATR regulates (effect not stated) HNRNPK by phosphorylation. QIN [Mu 2007, PMID 17478428]
Upstream: MDM2 inhibits (-) HNRNPK by ubiquitination [Moumen 2005, PMID 16360036]
Upstream: SRC activates (+) HNRNPK by phosphorylation [Ostareck-Lederer 2002, PMID 12052863]
Downstream: HNRNPK inhibits (-) ALOX15 by translational regulation [Naarmann 2010, PMID 20884783]
Downstream: HNRNPK activates (+) TP53 by transcription regulation. In response to DNA damage, p53 and hnRNP K are recruited to the promoters of p53-responsive genes in a mutually dependent manner. [Moumen 2005, PMID 16360036]
Downstream: HNRNPK inhibits (-) AR by transcription regulation [Wang 2008, PMID 18413735]
Downstream: HNRNPK activates (+) CDKN1A by transcription regulation [Moumen 2005, PMID 16360036]
Downstream: HNRNPK activates (+) MYC by transcription regulation [Takimoto 1993, PMID 8349701]
Downstream: HNRNPK inhibits (-) SPN by transcription regulation [Da Silva 2002, PMID 12411317]
Downstream: HNRNPK activates (+) EIF4E by transcription regulation [Lynch 2005, PMID 16024782]
Downstream: HNRNPK activates (+) MDM2 by transcription regulation [Moumen 2005, PMID 16360036]
Downstream: HNRNPK activates (+) SRC by transcription regulation [Ritchie 2003, PMID 12595559]
Downstream: HNRNPK inhibits (-) TK1 by transcription regulation [Lau 2000, PMID 10972977]
Interacts with: RPL3 (IP) [PMID 16713569]; CARM1 (IP) [PMID 19101556]; PARP1 [PMID 18945670]; RBM3 (IP) [PMID 16713569]; TP63 (IP) [PMID 20085233]; KHDRBS2 (IP) [PMID 16189514, 16713569]; PTBP1 [PMID 10772858]; HNRNPA1 [PMID 17643375]; CEBPB (IP) [PMID 9553145, 16713569]; XRN2 (IP) [PMID 16713569]; HMGB1 (IP) [PMID 11748221, 16713569]; WBP4 [PMID 16055720]; ALG1 [PMID 19101556]; YWHAZ [PMID 15161933]; PIK3R1 (IP) [PMID 16713569]; NPDC1 (IP) [PMID 16189514, 16713569]; VAV1 (IP) [PMID 8051112, 15860232, 16713569]; VCL (IP) [PMID 16713569]; UBE2I (IP) [PMID 16189514, 16713569]; UBC [PMID 18655026]; SF3A2 [PMID 17332742]; NCK2 (IP) [PMID 16189514, 16713569]; CNNM3 (IP) [PMID 16189514, 16713569]; MYEF2 (IP) [PMID 16713569]; ATP6V1E1 (IP) [PMID 16713569]
Interacts with: PRMT3 [PMID 19101556]; RBMX (IP) [PMID 16189514, 16713569]; DIDO1 (IP) [PMID 16189514, 16713569]; DDX1 (IP) [PMID 12183465, 16713569]; KHDRBS3 (IP) [PMID 16189514, 16713569]; KHDRBS1 (IP) [PMID 12370808, 16713569]; PRMT2 [PMID 19101556]; PRMT1 (IP) [PMID 16713569, 19101556]; EGFR (Y2H) [PMID 17145710]; HNRNPL (IP) [PMID 10772858, 16713569]; HNRNPU (IP) [PMID 16713569]; HNRNPK (Y2H) [PMID 16189514]; HNRNPK (Y2H) [PMID 16189514]; PCBP1 (IP) [PMID 16713569]; PCBP2 (IP) [PMID 10772858, 16713569]; GRAP2 (IP) [PMID 16189514, 16713569]; ITK (IP) [PMID 8810341, 16713569]; TCEA2 [PMID 17643375]; TBP [PMID 8628302]; TLN1 (IP) [PMID 16713569]; GFI1B (IP) [PMID 16713569]; TOP1 (Y2H) [PMID 17145710]; TP53 (IP) [PMID 16360036, 18472002]; WWOX [PMID 16055720]; PRPF4 (IP) [PMID 16713569]
Interacts with: SAFB (IP) [PMID 16713569]; SRSF3 (IP) [PMID 16713569]; SORBS3 (Y2H) [PMID 16189514, 17145710]; SRSF7 (IP) [PMID 16713569]; SRC (IP) [PMID 7592945, 16713569]; RBPMS (IP) [PMID 16713569]; MEPCE [PMID 17643375]; MATR3 (IP) [PMID 16189514, 16713569]; RBM41 (Y2H) [PMID 16189514, 17145710]; QKI (IP) [PMID 16189514, 16713569]; TOB1 [PMID 18377426]; CDK9 [PMID 17643375]; RBM7 (IP) [PMID 16189514, 16713569]; ZIK1 [PMID 8910362]; FYN (IP) [PMID 16713569]; GRB2 (Y2H) [PMID 17145710]; HNRNPH1 [PMID 17643375]; RBM42 [PMID 16189514]; CSK (IP) [PMID 12052863, 16713569]; YBX1 (IP) [PMID 16713569]; NOVA2 (IP) [PMID 16713569]; HCK (Y2H) [PMID 17145710]